OptFlux repository model iBT721: Nucleotide Metabolism
Organism: Lactiplantibacillus plantarum WCFS1
4 reactions and 1 gene.

reaction | equation | compartment | EC | gene rule | PMID
DNA synthesis LPL specific | 1.37 ATP + 0.28 dATP + 0.22 dCTP + 0.22 dGTP + 0.28 dTTP + 1.37 H2O -> 0.01 DNA LPL specific + 1.37 ADP + 1.37 H + 1.37 Phosphate + Diphosphate | cytosol | - | - | -
dUTP diphosphatase | dUTP + H2O -> dUMP + H + Diphosphate | cytosol | 3.6.1.23 | lp_0604 | -
phosphopentomutase deoxyribose | 2 Deoxy D ribose 1 phosphate <-> 2 Deoxy D ribose 5 phosphate | cytosol | 5.4.2.7 | - | -
RNA synthesis Lplantarum specific | 0.66 ATP + 0.2 CTP + 0.32 GTP + 0.4 H2O + 0.22 UTP -> 0.01 RNA LPL specific + 0.4 ADP + 0.4 H + 0.4 Phosphate + Diphosphate | cytosol | - | - | -